MNXR182562: RXN-5921.c.sorghumexp.DL-CARNITINE_NAD_NADH

Reaction: trimethylamine (MNXM1094294) + (3R)-3-hydroxy-4-oxobutanoate (MNXM148316) + NAD(+) (MNXM8) + H2O (WATER) = NADH (MNXM10) + H(+) (MNXM1) + carnitine (MNXM731667) + O2 (MNXM735438)
Mass and charge balanced.
Compounds:
- trimethylamine (MNXM1094294; chebi:58389), C3H10N, charge 1, SMILES C[NH+](C)C
- (3R)-3-hydroxy-4-oxobutanoate (MNXM148316; chebi:138809), C4H5O4, charge -1, SMILES O=C[C@H](O)CC(=O)[O-]
- NAD(+) (MNXM8; chebi:57540), C21H26N7O14P2, charge -1, SMILES NC(=O)C1=CC=C[N+]([C@@H]2O[C@H](COP(=O)([O-])OP(=O)([O-])OC[C@H]3O[C@@H](N4C=NC5=C4N=CN=C5N)[C@H](O)[C@@H]3O)[C@@H](O)[C@H]2O)=C1
- H2O (WATER; mnx:WATER), H2O, charge 0, SMILES [H]O[H]
- NADH (MNXM10; chebi:57945), C21H27N7O14P2, charge -2, SMILES NC(=O)C1=CN([C@@H]2O[C@H](COP(=O)([O-])OP(=O)([O-])OC[C@H]3O[C@@H](N4C=NC5=C4N=CN=C5N)[C@H](O)[C@@H]3O)[C@@H](O)[C@H]2O)C=CC1
- H(+) (MNXM1; mnx:PROTON), H, charge 1, SMILES [H+]
- carnitine (MNXM731667; chebi:17126), C7H15NO3, charge 0, SMILES C[N+](C)(C)CC(O)CC(=O)[O-]
- O2 (MNXM735438; chebi:15379), O2, charge 0, SMILES O=O

The same reaction in each source database:
- ModelSEED rxn38849 (RXN-5921.c.sorghumexp.DL-CARNITINE_NAD_NADH): NADH + O2 + H+ + DL-CARNITINE = H2O + NAD + (CH3)3N + D,L-malic semialdehyde
